MNXR151964: pheophorbide a oxygenase

Reaction: epoxypheophorbide a + H2O = red chlorophyll catabolite
Mass and charge balanced.
Compounds:
- epoxypheophorbide a (MNXM1363680; chebi:90228), C35H36N4O6, charge 0, SMILES C=CC1=C(C)/C2=C/C3=N/C(=C4\C5=C(C(=O)[C@@H]4C(=O)OC)C(C)=C(/C=C4\N=C(C(C)=C4CC)C4OC14N2)N5)[C@@H](CCC(=O)O)[C@@H]3C
- H2O (WATER; mnx:WATER), H2O, charge 0, SMILES [H]O[H]
- red chlorophyll catabolite (MNXM736915; chebi:47899), C35H38N4O7, charge 0, SMILES C=CC1=C(C)/C(=C/C2=N/C(=C3\C4=C(C(=O)[C@@H]3C(=O)OC)C(C)=C(CC3=C(CC)C(C)=C(C=O)N3)N4)[C@@H](CCC(=O)O)[C@@H]2C)NC1=O
EC numbers: 1.14.15.17 (pheophorbide a oxygenase)

The same reaction in each source database:
- KEGG R11228: Epoxypheophorbide a + H2O <=> Red chlorophyll catabolite
